Organism: Escherichia coli (strain 55989 / EAEC)

Regulator: HTH-type transcriptional repressor PurR, gene purR (EC55989_1826), UniProt B7L5L1
  Function: Is the main repressor of the genes involved in the de novo synthesis of purine nucleotides, regulating purB, purC, purEK, purF, purHD, purL, purMN and guaBA expression. PurR is allosterically activated to bind its cognate DNA by binding the purine corepressors, hypoxanthine or guanine, thereby effecting transcription repression.

Pathway: purine nucleotide biosynthesis (purine metabolism) in Escherichia coli (strain 55989 / EAEC).
